MNXR161692: Phospholipid: diacylglycerol acyltransferase (14:0/20:5(5Z,8Z,11Z,14Z,17Z)/14:0)

Reaction: 1,2-Diacyl-sn-glycerol(14:0/20:5(5Z,8Z,11Z,14Z,17Z)) + Phosphatidylcholine(14:0/14:0) = 1-14:0-2-lysophosphatidylcholine + Triacylglycerol (14:0/20:5(5Z,8Z,11Z,14Z,17Z)/14:0)
Not balanced or not checked.

The same reaction in each source database:
- BiGG PLDAGAT_MYRS_EPA_MYRS_PC_1_c (Phospholipid: diacylglycerol acyltransferase (14:0/20:5(5Z,8Z,11Z,14Z,17Z)/14:0)): 1-14:0-2-lysophosphatidylcholine + Triacylglycerol (14:0/20:5(5Z,8Z,11Z,14Z,17Z)/14:0) = 1,2-Diacyl-sn-glycerol(14:0/20:5(5Z,8Z,11Z,14Z,17Z)) + Phosphatidylcholine(14:0/14:0)
